Arginine and Proline Metabolism in Homo sapiens
Subsystem of Bordbar2011_TissueSpecific-Myocyte_MetablicNetwork (BioModels MODEL1111070002), a genome-scale metabolic model of Homo sapiens. It holds 3 reactions and 3 genes.

reaction | equation | compartment | EC | gene rule | PMID
aminobutyraldehyde dehydrogenase | 4-Aminobutanal + H2O + NAD+ => 4-Aminobutanoate + 2 H+ + NADH | cytoplasm | 1.2.1.-, 1.2.1.19, 1.2.1.3 | NM_000696.2 | -
arginine decarboxylase (m) | L-Arginine + H+ => Agmatine + CO2 | mitochondrion | 4.1.1.19 | NM_052998.2 | -
agmatinase (m) | Agmatine + H2O => Putrescine + Urea | mitochondrion | 3.5.3.11 | NM_024758.3 | -